Complex: Itga1-Itgb1-Tgm2 complex
Organism: Rattus norvegicus
Source: CORUM 5.0

Subunits:
Itga1
Itgb1
Tgm2